Type: synthetic organic

Targets:
- Janus kinase 1 [JAK1] (inhibitor, inhibition, selective; pIC50 8.5; human)
- Janus kinase 2 [JAK2] (inhibitor, inhibition; pIC50 5.9; human)

Ligand: londamocitinib